A biotransformation pathway from the EAWAG-SOIL package
The Applicant has postulated that the degradation of BAS 700 F in aerobic soil involves the hydrolytic cleavage of the carboxamide bond leading to two metabolites (M700F001, M700F002) containing only the pyrazole fragment – as observed in the study of Unold and Bayer (2009a). The corresponding counterpart (M700F003) containing the aniline moiety of the molecule was not detected in any study performed with parent BAS700F. The Applicant has assumed that M700F003 rapidly forms bound residues (due to the high unextracted residues observed in the aniline labelled study) and has therefore conducted an additional laboratory aerobic soil degradation study (Unold and Bayer (2009c)) with this theoretical soil metabolite. The study was also conducted at 20 oC and 40 % MWHC with Bruch West soil. However though a full mass balance was observed on the basis of quantification of radioactivity, identification of extracted radioactivity was not performed and instead radioactivity was assumed to be M700F003 throughout the study. Based on the results of the soil aerobic route of degradation studies, a degradation pathway has been postulated by the Applicant, and is presented in Figure B.8.23 below. The degradation of BAS 700 F in aerobic soil proceeds via hydrolytic cleavage of the carboxamide bond to form the N-methyl pyrazole carboxylic acid M700F001. M700F001 is demethylated to the pyrazole carboxylic acid M700F002 which is ultimately mineralised to CO2 or incorporated into bound residues. The corresponding aminobiphenyl moiety (M700F003) supposed to be formed after amide scission of BAS 700 F was not detected in any sample. It is assumed that this complementary part of the BAS 700 F molecule is incorporated into bound residues and/or rapidly mineralised to CO2 on formation. The RMS considers that the proposed route of degradation is reasonable on the basis of the evidence available.

Transformation steps:
1. CN1C=C(C(=N1)C(F)F)C(=O)NC2=C(C=CC=C2)C3=CC(=C(C(=C3)F)F)F => C1=CC(=C(C=C1)N)C2=CC(=C(C(=C2)F)F)F; rule bt0067-4013 SMIRKS [H:5][#7:1](-[#6,#7:7])-[#6:3](-[#1,#6:6])=[O:4]>>[#8-]-[#6:3](-[#1,#6:6])=[O:4].[H:5][#7:1]-[#6,#7:7]
2. CN1C=C(C(=N1)C(F)F)C(=O)NC2=C(C=CC=C2)C3=CC(=C(C(=C3)F)F)F => CN1C=C(C(=N1)C(F)F)C(=O)O; rule bt0067-4013 SMIRKS [H:5][#7:1](-[#6,#7:7])-[#6:3](-[#1,#6:6])=[O:4]>>[#8-]-[#6:3](-[#1,#6:6])=[O:4].[H:5][#7:1]-[#6,#7:7]
3. CN1C=C(C(=N1)C(F)F)C(=O)NC2=C(C=CC=C2)C3=CC(=C(C(=C3)F)F)F => CO2 (C(=O)=O)
4. C1=CC(=C(C=C1)N)C2=CC(=C(C(=C2)F)F)F => CO2 (C(=O)=O)
5. CN1C=C(C(=N1)C(F)F)C(=O)O => CO2 (C(=O)=O)
6. CN1C=C(C(=N1)C(F)F)C(=O)O => C1=C(C(=NN1)C(F)F)C(=O)O; rule SMIRKS [#6]([H])([H])([H])-[#7:1]1:[#6:2]:[#6:3]:[#6:4]:[#7:5]:1>>[#7:1]([H])1:[#6:2]:[#6:3]:[#6:4]:[#7:5]:1
7. C1=C(C(=NN1)C(F)F)C(=O)O => CO2 (C(=O)=O)

Pathway: BAS 700 F (Fluxapyroxad) (enviPath, EAWAG-SOIL).